2-(2-((13-amino-2-(4-hydroxybenzyl)-3,14-dioxo-1,4-diazacyclotetradec-7-ene-5-carboxamido)methyl)phenyl)acetic acid
Homo sapiens, Comparative Toxicogenomics Database, MeSH C560297

2-(2-((13-amino-2-(4-hydroxybenzyl)-3,14-dioxo-1,4-diazacyclotetradec-7-ene-5-carboxamido)methyl)phenyl)acetic acid results in decreased activity of protein:
- LNPEP (PMID 21476495)
